beta,chi-carotene (cpd22955) in ModelSEED biochemistry

formula C40H52, charge 0, mass 532.0; SMILES CC1=C(/C=C/C(C)=C/C=C/C(C)=C/C=C/C=C(C)/C=C/C=C(C)/C=C/c2ccc(C)c(C)c2C)C(C)(C)CCC1; InChIKey OBKAGPREMGURQY-GEWAIPMNSA-N

MetaCyc CPD-11456

Formed in:
- beta-Carotene => 4 H+ + beta,chi-carotene (rxn21001)
- beta-Carotene + 2 Acceptor <=> beta,chi-carotene + 2 Donor-H2 (rxn47440)
Consumed in:
- beta,chi-carotene => 4 H+ + chi,chi-carotene (rxn21002)
- 2 Acceptor + beta,chi-carotene <=> chi,chi-carotene + 2 Donor-H2 (rxn40876, EC 1.3.99.40)